Disease: Oculocutaneous albinism
KEGG disease H00168
Category: Inherited metabolic disorder

Oculocutaneous albinism (OCA) is a genetically heterogeneous congenital disorder of melanin biosynthesis characterized by decreased or absent pigmentation in the hair, skin, and eyes.

[Genes]
- (OCA1) TYR (tyrosinase)
- (OCA2) OCA2 (OCA2 melanosomal transmembrane protein)
- (OCA2) MC1R (melanocortin 1 receptor)
- (OCA3) TYRP1 (tyrosinase related protein 1)
- (OCA4) SLC45A2 (solute carrier family 45 member 2)
- (OCA6) SLC24A5 (solute carrier family 24 member 5)
- (OCA7) LRMDA (leucine rich melanocyte differentiation associated)
- (OCA8) DCT (dopachrome tautomerase)

[Pathways]
- Tyrosine metabolism (hsa00350)

[Networks]
- Dopamine and serotonin metabolism (nt06028)

[Classification]
- Human diseases in ICD-11 classification > 14 Diseases of the skin > Genetic and developmental disorders affecting the skin > EC23  Genetic disorders of skin pigmentation
- Pathway-based classification of diseases > Amino acid metabolism > nt06028  Dopamine and serotonin metabolism

[Comment]
- See also ocular albinism [DS:H00169], which is restricted phenotypically to ocular involvement only.

[Cross-references]
- ICD-11: EC23.20
- MeSH: D016115
- OMIM: 203100 606952 203200 203290 606574 113750 615179 619165

[References]
- Gronskov K et al. Oculocutaneous albinism. Orphanet J Rare Dis 2:43 (2007) doi:10.1186/1750-1172-2-43
- Oetting WS and King RA. Molecular basis of albinism: mutations and polymorphisms of pigmentation genes associated with albinism.
- Tomita Y et al. Human oculocutaneous albinism caused by single base insertion in the tyrosinase gene. Biochem Biophys Res Commun 164:990-6 (1989) PMID:2511845 [OCA1]
- Chiang PW et al. Synergistic interaction of the OCA2 and OCA3 genes in a family. Am J Med Genet A 146A:2427-30 (2008) PMID:18680187 [OCA2, OCA3]
- Newton JM et al. Mutations in the human orthologue of the mouse underwhite gene (uw) underlie a new form of oculocutaneous albinism, OCA4. Am J Hum Genet 69:981-8 (2001) PMID:11574907 [OCA4]
- Morice-Picard F et al. SLC24A5 mutations are associated with non-syndromic oculocutaneous albinism. J Invest Dermatol 134:568-571 (2014) PMID:23985994 [OCA6]
- Gronskov K et al. Mutations in c10orf11, a melanocyte-differentiation gene, cause autosomal-recessive albinism. Am J Hum Genet 92:415-21 (2013) PMID:23395477 [OCA7]
- Pennamen P et al. Dopachrome tautomerase variants in patients with oculocutaneous albinism. Genet Med 23:479-487 (2021) PMID:33100333 [OCA8]
